Tryptophan degradation ( Tryptophan degradation )
Source: INOH, through Pathway Commons. Organism: Homo sapiens.
Genes (60): AANAT, ACMSD, AFMID, ALDH1A1, ALDH1A2, ALDH1B1, ALDH2, ALDH3A2, ALDH7A1, ALDH9A1, AOC1, AOC2, AOC3, AOX1, ASMT, CAT, CYP19A1, CYP1A1, CYP1A2, CYP1B1, CYP2A13, CYP2A6, CYP2A7, CYP2B6, CYP2C18, CYP2C19, CYP2C8, CYP2C9, CYP2D6, CYP2E1, CYP2F1, CYP2J2, CYP3A4, CYP3A43, CYP3A5, CYP3A7, CYP4B1, CYP4F11, CYP4F12, CYP4F8, DDC, ECHS1, EHHADH, GCDH, HAAO, HADHA, IDO1, INMT, KMO, KYNU, MAOA, MAOB, MDM2, NFX1, RNF25, TDO2, TPH1, UBE3A, WARS1, WARS2
Small molecules (46): (5-hydroxyindol-3-yl)acetaldehyde; (5-hydroxyindol-3-yl)acetic acid; (6R)-L-erythro-6,7-dihydrobiopterin; (S)-3-hydroxybutanoyl-CoA; 2-aminomuconic 6-semialdehyde; 3-Hydroxy-anthranilic acid; 3-hydroxy-L-kynurenine; 5,6,7,8-Tetrahydro-biopterin; 5-Hydroxy-N-formyl-kynurenine; 5-hydroxy-L-kynurenine; 5-hydroxy-L-tryptophan; 5-hydroxyindoleacetylglycine; 5-hydroxykynurenamine; 5-methoxyindole-3-acetic acid; 6-hydroxymelatonin; Anthranilic acid; Cinnavalininate; Crotonoyl-CoA; Formic acid; L-alanine; L-kynurenine; L-tryptophan; N-acetylserotonin; N-formyl-L-kynurenine; N-methylserotonin; N-methyltryptamine; S-Adenosyl-L-homocysteine; S-Adenosyl-L-methionine; Trp-tRNA(Trp); acceptor; acetyl-CoA; adenosine 5'-monophosphate; ammonia; cis,cis-2-amino-3-(3-oxoprop-1-enyl)but-2-enedioic acid; coenzyme A; glutaryl-CoA; glycine; hydrogen donor; hydrogen peroxide; indol-3-ylacetaldehyde; indole-3-acetic acid; melatonin; quinolinic acid; serotonin; tRNA(Trp); tryptamine
The pairs below are inferred automatically from reactions and complexes. Any citations are for those, not for the pair itself. Where INOH names a whole class, such as kinases, every member is listed, tested or not.

Relations between its molecules:
5,6,7,8-Tetrahydro-biopterin is consumed under control of TPH1.
S-Adenosyl-L-methionine is consumed under control of ASMT, INMT.
3-Hydroxy-anthranilic acid is consumed under control of CAT, HAAO.
5-Hydroxy-N-formyl-kynurenine is consumed under control of AFMID.
Each of acceptor, glutaryl-CoA is consumed under control of GCDH.
acetyl-CoA is consumed under control of AANAT.
glycine is consumed under control of MDM2, NFX1, RNF25, UBE3A.
(S)-3-hydroxybutanoyl-CoA is consumed under control of ECHS1, EHHADH, HADHA.
tryptamine is consumed under control of AOC1, AOC2, AOC3, INMT; MAOA, MAOB [PMID 26686552].
melatonin is consumed under control of CYP19A1, CYP2A13, CYP2A6, CYP2A7, CYP2B6, CYP2C18, CYP2C8, CYP2C9, CYP2D6, CYP2E1, CYP2F1, CYP2J2, CYP3A4, CYP3A43, CYP3A5, CYP3A7, CYP4B1, CYP4F11, CYP4F12, CYP4F8; CYP1A1, CYP1B1, CYP2C19 [PMID 15616152]; CYP1A2 [PMID 15616152, 15626586, 15824912, 17565714, 22634058, 25623066].
L-tryptophan is consumed under control of DDC, WARS1, WARS2; TDO2 [PMID 8666386]; TPH1 [PMID 10727395, 12379098].
L-kynurenine is consumed under control of KMO [PMID 9237672, 10672018]; KYNU [PMID 9180257].
3-hydroxy-L-kynurenine is consumed under control of KYNU [PMID 9180257].
N-acetylserotonin is consumed under control of ASMT [PMID 7989373, 8397829, 20688166].
5-hydroxy-L-tryptophan is consumed under control of DDC; IDO1 [PMID 10564724].
indol-3-ylacetaldehyde is consumed under control of ALDH1A1, ALDH1A2, ALDH3A2, ALDH7A1, ALDH9A1 [PMID 9884322, 18983992, 18983993]; ALDH1B1, ALDH2 [PMID 6377948, 18983992, 18983993].
(5-hydroxyindol-3-yl)acetic acid is consumed under control of ASMT [PMID 7989373, 8397829, 8574683]; MDM2, NFX1, RNF25, UBE3A.
serotonin is consumed under control of AANAT, INMT; MAOA [PMID 10647887, 18361446, 21405131, 22023459, 23009399, 26721607 and 1 more]; MAOB [PMID 26721607].
tRNA(Trp) is consumed under control of WARS1, WARS2.
5-hydroxy-L-kynurenine is consumed under control of DDC.
(5-hydroxyindol-3-yl)acetaldehyde is consumed under control of ALDH1A1, ALDH1A2, ALDH3A2, ALDH7A1, ALDH9A1; ALDH1B1, AOX1 [PMID 11306106]; ALDH2 [PMID 3526948, 8778744, 11306106, 17010132].
cis,cis-2-amino-3-(3-oxoprop-1-enyl)but-2-enedioic acid is consumed under control of ACMSD.
5,6,7,8-Tetrahydro-biopterin is used to produce (6R)-L-erythro-6,7-dihydrobiopterin, 5-hydroxy-L-tryptophan.
S-Adenosyl-L-methionine is used to produce 5-methoxyindole-3-acetic acid, N-methylserotonin, N-methyltryptamine, S-Adenosyl-L-homocysteine, melatonin.
3-Hydroxy-anthranilic acid is used to produce Cinnavalininate, cis,cis-2-amino-3-(3-oxoprop-1-enyl)but-2-enedioic acid.
5-Hydroxy-N-formyl-kynurenine is used to produce 5-hydroxy-L-kynurenine, Formic acid.
acceptor is used to produce Crotonoyl-CoA; hydrogen donor [PMID 423207, 1976062, 8301571, 14004224, 14257634, 15734728].
acetyl-CoA is used to produce N-acetylserotonin, coenzyme A.
glycine is used to produce 5-hydroxyindoleacetylglycine.
(S)-3-hydroxybutanoyl-CoA is used to produce Crotonoyl-CoA.
glutaryl-CoA is used to produce Crotonoyl-CoA, hydrogen donor.
tryptamine is used to produce N-methyltryptamine, S-Adenosyl-L-homocysteine, ammonia, hydrogen peroxide, indol-3-ylacetaldehyde.
melatonin is used to produce 6-hydroxymelatonin [PMID 12044950, 15616152].
L-tryptophan is used to produce adenosine 5'-monophosphate [PMID 911815, 1874447, 1998498, 2176490, 2785919, 3170595 and 23 more]; (6R)-L-erythro-6,7-dihydrobiopterin, Trp-tRNA(Trp), tryptamine; 5-hydroxy-L-tryptophan [PMID 10727395, 12379098]; N-formyl-L-kynurenine [PMID 8666386].
L-kynurenine is used to produce Anthranilic acid; L-alanine [PMID 9180257]; 3-hydroxy-L-kynurenine [PMID 9237672, 10672018].
3-hydroxy-L-kynurenine is used to produce 3-Hydroxy-anthranilic acid; L-alanine [PMID 9180257].
N-acetylserotonin is used to produce S-Adenosyl-L-homocysteine; melatonin [PMID 7989373, 8397829].
5-hydroxy-L-tryptophan is used to produce 5-Hydroxy-N-formyl-kynurenine, serotonin.
indol-3-ylacetaldehyde is used to produce indole-3-acetic acid.
(5-hydroxyindol-3-yl)acetic acid is used to produce 5-hydroxyindoleacetylglycine, S-Adenosyl-L-homocysteine; 5-methoxyindole-3-acetic acid [PMID 7989373, 8397829, 8574683].
serotonin is used to produce (5-hydroxyindol-3-yl)acetaldehyde, N-acetylserotonin, N-methylserotonin, S-Adenosyl-L-homocysteine, ammonia, coenzyme A, hydrogen peroxide.
tRNA(Trp) is used to produce Trp-tRNA(Trp), adenosine 5'-monophosphate.
5-hydroxy-L-kynurenine is used to produce 5-hydroxykynurenamine.
(5-hydroxyindol-3-yl)acetaldehyde is used to produce hydrogen peroxide [PMID 11306106]; (5-hydroxyindol-3-yl)acetic acid [PMID 8155713, 8605195, 8778744, 11306106, 17010132].
cis,cis-2-amino-3-(3-oxoprop-1-enyl)but-2-enedioic acid is used to produce 2-aminomuconic 6-semialdehyde, quinolinic acid.
AANAT controls production of coenzyme A; N-acetylserotonin [PMID 8661026, 10722724].
ACMSD controls production of 2-aminomuconic 6-semialdehyde.
AFMID controls production of 5-hydroxy-L-kynurenine, Formic acid.
Each of ALDH1A1, ALDH1A2, ALDH3A2, ALDH7A1, ALDH9A1 controls production of (5-hydroxyindol-3-yl)acetic acid, indole-3-acetic acid.
ALDH1B1 controls production of indole-3-acetic acid; (5-hydroxyindol-3-yl)acetic acid [PMID 11306106].
ALDH2 controls production of indole-3-acetic acid; (5-hydroxyindol-3-yl)acetic acid [PMID 8778744, 11306106, 17010132].
AOC1 controls production of ammonia [PMID 19764817]; hydrogen peroxide [PMID 2051998, 3111885, 7040832, 8144586, 8920635, 9119395 and 11 more]; indol-3-ylacetaldehyde [PMID 8920635, 9653080, 9924972, 15035803].
AOC2 controls production of ammonia [PMID 17400359, 19588076]; hydrogen peroxide [PMID 4156831, 8255365, 8920635, 9653080, 9924972, 10389141 and 7 more]; indol-3-ylacetaldehyde [PMID 8920635, 9653080, 9924972, 15035803].
AOC3 controls production of ammonia [PMID 9653080, 16081681, 17400359, 19588076]; hydrogen peroxide [PMID 2051998, 3111885, 4156831, 7040832, 8255365, 8920635 and 19 more]; indol-3-ylacetaldehyde [PMID 8920635, 9653080, 9924972, 15035803].
AOX1 controls production of hydrogen peroxide [PMID 43154, 6380540, 11050152, 11306106, 14709625, 22279051]; (5-hydroxyindol-3-yl)acetic acid [PMID 11306106].
ASMT controls production of S-Adenosyl-L-homocysteine; melatonin [PMID 7989373, 8397829, 20688166]; 5-methoxyindole-3-acetic acid [PMID 7989373, 8397829, 8574683].
CAT controls production of Cinnavalininate.
Each of CYP19A1, CYP1A1, CYP2A13, CYP2A6, CYP2A7, CYP2B6, CYP2C18, CYP2C8, CYP2C9, CYP2D6, CYP2E1, CYP2F1, CYP2J2, CYP3A4, CYP3A43, CYP3A5, CYP3A7, CYP4B1, CYP4F11, CYP4F12, CYP4F8 controls production of 6-hydroxymelatonin.
Each of CYP1A2, CYP1B1, CYP2C19 controls production of 6-hydroxymelatonin [PMID 15616152].
DDC controls production of 5-hydroxykynurenamine, serotonin, tryptamine.
Each of ECHS1, EHHADH, HADHA controls production of Crotonoyl-CoA.
GCDH controls production of Crotonoyl-CoA, hydrogen donor.
HAAO controls production of cis,cis-2-amino-3-(3-oxoprop-1-enyl)but-2-enedioic acid.
IDO1 controls production of 5-Hydroxy-N-formyl-kynurenine.
INMT controls production of N-methylserotonin, N-methyltryptamine, S-Adenosyl-L-homocysteine.
KMO controls production of 3-hydroxy-L-kynurenine [PMID 9237672, 10672018].
KYNU controls production of 3-Hydroxy-anthranilic acid, Anthranilic acid; L-alanine [PMID 9180257].
MAOA controls production of ammonia [PMID 4398930, 6408492, 8211186, 8515683]; hydrogen peroxide [PMID 2764901, 3996536, 4156831, 4398930, 6408492, 8211186 and 12 more]; indol-3-ylacetaldehyde [PMID 8920635, 9653080, 9924972, 15035803, 26686552]; (5-hydroxyindol-3-yl)acetaldehyde [PMID 2764901, 6408492, 8920635, 9653080, 11134050, 11812236 and 1 more].
MAOB controls production of ammonia [PMID 4016087, 6788990]; hydrogen peroxide [PMID 3996536, 4016087, 4156831, 6788990, 8255365, 8920635 and 9 more]; indol-3-ylacetaldehyde [PMID 8920635, 9653080, 9924972, 15035803, 16402116, 26686552]; (5-hydroxyindol-3-yl)acetaldehyde [PMID 8920635, 9653080, 11134050, 15035803].
Each of MDM2, NFX1, RNF25, UBE3A controls production of 5-hydroxyindoleacetylglycine.
TDO2 controls production of N-formyl-L-kynurenine [PMID 8666386].
TPH1 controls production of 5-hydroxy-L-tryptophan [PMID 10727395, 12379098]; (6R)-L-erythro-6,7-dihydrobiopterin.
Each of WARS1, WARS2 controls production of Trp-tRNA(Trp), adenosine 5'-monophosphate.
5,6,7,8-Tetrahydro-biopterin reacts with L-tryptophan.
S-Adenosyl-L-methionine reacts with (5-hydroxyindol-3-yl)acetic acid, N-acetylserotonin, serotonin, tryptamine.
acceptor reacts with glutaryl-CoA.
acetyl-CoA reacts with serotonin.
glycine reacts with (5-hydroxyindol-3-yl)acetic acid.
L-tryptophan reacts with tRNA(Trp).